MNXR173798: UDP-N-acetyl-D-glucosamine:protein-O-beta-N-acetyl-D-glucosaminyl transferase

Reaction: UDP (MNXM1102128) + H(+) (MNXM1) + [Protein]-3-O-(N-acetyl-D-glucosaminyl)-L-serine (MNXM727789) = UDP-N-acetyl-alpha-D-glucosamine (MNXM1104529) + [Protein]-L-serine (MNXM728744)
Mass and charge balanced.
Compounds:
- UDP (MNXM1102128; chebi:58223), C9H11N2O12P2, charge -3, SMILES O=C1C=CN([C@@H]2O[C@H](COP(=O)([O-])OP(=O)([O-])[O-])[C@@H](O)[C@H]2O)C(=O)N1
- H(+) (MNXM1; mnx:PROTON), H, charge 1, SMILES [H+]
- [Protein]-3-O-(N-acetyl-D-glucosaminyl)-L-serine (MNXM727789; keggC:C19802), C12H19N3O8*2, charge 0, SMILES [*]NC(=O)[C@H](CO[C@@H]1O[C@H](CO)[C@@H](O)[C@H](O)[C@H]1NC(C)=O)NC([*])=O
- UDP-N-acetyl-alpha-D-glucosamine (MNXM1104529; chebi:57705), C17H25N3O17P2, charge -2, SMILES CC(=O)N[C@H]1[C@@H](OP(=O)([O-])OP(=O)([O-])OC[C@H]2O[C@@H](N3C=CC(=O)NC3=O)[C@H](O)[C@@H]2O)O[C@H](CO)[C@@H](O)[C@@H]1O
- [Protein]-L-serine (MNXM728744; seedM:cpd19051), C4H6N2O3*2, charge 0, SMILES [*]NC(=O)[C@H](CO)NC([*])=O
EC numbers: 2.4.1.255 (protein O-GlcNAc transferase)

The same reaction in each source database:
- ModelSEED rxn16520 (UDP-N-acetyl-D-glucosamine:protein-O-beta-N-acetyl-D-glucosaminyl transferase; R09676): UDP-N-acetylglucosamine + [Protein]-L-serine = UDP + [Protein]-3-O-(N-acetyl-D-glucosaminyl)-L-serine
